A KEGG ortholog group

Reactions catalysed
  UDP-N-acetyl-D-glucosamine + Lactosylceramide <=> UDP + Lc3Cer (R05971)

Pathways
  Glycosphingolipid biosynthesis - lacto and neolacto series (map00601)
  Metabolic pathways (map01100)

Modules
  Glycosphingolipid biosynthesis, lacto-series, LacCer => Lc4Cer (M00070)
  Glycosphingolipid biosynthesis, neolacto-series, LacCer => nLc4Cer (M00071)

Functional classification
  KEGG Orthology (KO) > Brite Hierarchies > Protein families: metabolism > Glycosyltransferases
  Enzymes > 2. Transferases > 2.4  Glycosyltransferases > 2.4.1  Hexosyltransferases > 2.4.1.206  lactosylceramide 1,3-N-acetyl-beta-D-glucosaminyltransferase
  Glycosyltransferases > Glycan extension > Type 2 chain/Poly-N-acetyllactosamine
  Glycosyltransferase reactions [br08203.html] > N-Acetylglucosaminyltransferase reactions

This ortholog is beta-1,3-N-acetylglucosaminyltransferase 5.
KEGG ortholog K03766
Symbol: B3GNT5
EC: 2.4.1.206

Genes in model organisms
  Homo sapiens (human): B3GNT5
  Mus musculus (house mouse): B3gnt5
  Rattus norvegicus (rat): B3gnt5
  Danio rerio (zebrafish): b3gnt5a, b3gnt5b

Cross-references
  GO: 0047256
  CAZy: GT31

References
  Togayachi A et al. Molecular cloning and characterization of UDP-GlcNAc:lactosylceramide beta 1,3-N-acetylglucosaminyltransferase (beta 3Gn-T5), an essential enzyme for the expression of HNK-1 and Lewis X epitopes on glycolipids. J Biol Chem 276:22032-40 (2001) doi:10.1074/jbc.M011369200
